A human gene variant entry

Variations
* mutation H101Q; ClinVar: 13251; dbSNP: rs121918518
* mutation S361G; ClinVar: 13250; dbSNP: rs121918517
* mutation F643L; ClinVar: 13249; dbSNP: rs121918516

Networks
* Spinocerebellar ataxia (nt06462)
* Pathways of neurodegeneration (nt06466)
* Calcium signaling (nt06528)

Diseases
* Spinocerebellar ataxia (SCA) (H00063)

The variant described above: PRKCG activating mutation
KEGG variant 5582v2, Homo sapiens
Type: Loss of function
Gene: PRKCG  protein kinase C gamma type isoform 2

References
* Adachi N et al. Enzymological analysis of mutant protein kinase Cgamma causing spinocerebellar ataxia type 14 and dysfunction in Ca2+ homeostasis. J Biol Chem 283:19854-63 (2008) doi:10.1074/jbc.M801492200
* Wong MMK et al. Neurodegeneration in SCA14 is associated with increased PKCgamma kinase activity, mislocalization and aggregation. Acta Neuropathol Commun 6:99 (2018) doi:10.1186/s40478-018-0600-7
* Chen DH et al. The clinical and genetic spectrum of spinocerebellar ataxia 14. Neurology 64:1258-60 (2005) doi:10.1212/01.WNL.0000156801.64549.6B
* Klebe S et al. New mutations in protein kinase Cgamma associated with spinocerebellar ataxia type 14. Ann Neurol 58:720-9 (2005) doi:10.1002/ana.20628
